nonaketide-[ansatrienin PKS] (cpd48848) in ModelSEED biochemistry

formula C39H59N4O13PR2S, charge 0; SMILES *[NH2+][C@@H](COP(=O)([O-])OCC(C)(C)[C@@H](O)C(=O)NCCC(=O)NCCSC(=O)C[C@@H](O)/C=C/C=C/C=C/C[C@H](O)[C@H](C)[C@@H](O)/C(C)=C/CCc1cc(N)cc(O)c1)C(*)=O

MetaCyc Nonaketide-Ansatrienin-PKS

Formed in:
- 9 NADPH + 17 H+ + 6 Malonyl-CoA + 2 D-methylmalonyl-CoA + 3-amino-5-hydroxybenzoyl-[ansatrienin PKS] <=> 5 H2O + 9 NADP + 8 CoA + 8 CO2 + nonaketide-[ansatrienin PKS] (rxn58157)
Consumed in:
- nonaketide-[ansatrienin PKS] <=> Polyketide-ACP-Proteins + protoansatrienin (rxn57545)